POU5F1B (POU class 5 homeobox 1B)
Homo sapiens, CollecTRI2

Regulator class: DNA-binding transcription factor
Content: signed links from curated resources and from text mining of abstracts (ExTRI2); counts in brackets are statements of an increase or a decrease

Activated targets (1):
- AKT1 (AKT serine/threonine kinase 1): ExTRI2 (3 up, 0 down); PMID 29454285

Targets with no sign in the literature, given a positive sign by the database's default rules (1):
- POU5F1 (POU class 5 homeobox 1): ExTRI2; PMID 30762028
